A biosynthetic gene cluster
Organism: Streptomyces sp. RI-77 (NCBI taxon 1799151)
Biosynthetic class: PKS
Locus: LC125462.1
Annotation: completeness unknown, quality questionable.

Genes, in cluster order
- BAU98027.1 (247 aa, + strand): dehydrogenase. predicted role: biosynthetic, additional; domain order PKS_KR
- ifnA (BAU98028.1; 96 aa, - strand): acyl carrier protein. predicted role: biosynthetic, additional; domain order PP-binding
- ifnB (BAU98029.1; 330 aa, + strand): dehydrogenase
- ifnC (BAU98030.1; 247 aa, + strand): phosphopantetheinyl transferase. predicted role: biosynthetic, additional; domain order ACPS
- ifnD (BAU98031.1; 250 aa, + strand): transcriptional regulator. predicted role: regulatory
- ifnE (BAU98032.1; 194 aa, + strand): FMN reductase
- ifnF (BAU98033.1; 319 aa, - strand): esterase. predicted role: biosynthetic, additional
- ifnG (BAU98034.1; 361 aa, - strand): hypothetical protein
- ifnH (BAU98035.1; 377 aa, - strand): monooxygenase. predicted role: biosynthetic, additional
- ifnI (BAU98036.1; 161 aa, + strand): hypothetical protein
- ifnJ (BAU98037.1; 287 aa, + strand): polyketide cyclase. predicted role: biosynthetic, additional; domain order Polyketide_cyc2
- ifnK (BAU98038.1; 265 aa, + strand): polyketide cyclase
- ifnL (BAU98039.1; 132 aa, + strand): Lipocalin-like domain
- ifnM (BAU98040.1; 434 aa, - strand): transcriptional regulator. predicted role: regulatory
- ifnN (BAU98041.1; 422 aa, + strand): ketosynthase alpha subunit. predicted role: biosynthetic; domain order PKS_KS(Iterative-KS)
- ifnO (BAU98042.1; 415 aa, + strand): chain length factor. predicted role: biosynthetic; domain order PKS_KS(Iterative-KS)
- ifnP (BAU98043.1; 176 aa, + strand): two component oxidase. predicted role: biosynthetic, additional
- ifnQ (BAU98044.1; 638 aa, + strand): Bayer Billiger monooxygenase. predicted role: biosynthetic, additional; domains Pyr_redox_2, DAO
- ifnR (BAU98045.1; 383 aa, + strand): FMNH2 dependent monooxygenase. predicted role: biosynthetic, additional; domains Acyl-CoA_dh_N
- ifnS (BAU98046.1; 358 aa, + strand): methyltransferase. predicted role: biosynthetic, additional
- ifnT (BAU98047.1; 141 aa, + strand): polyketide cyclase. predicted role: biosynthetic, additional; domains PF07366
- ifnU (BAU98048.1; 315 aa, + strand): enoyl reductase. predicted role: biosynthetic, additional; domain order PKS_ER
- BAU98049.1 (459 aa, + strand): hypothetical protein
- BAU98050.1 (196 aa, + strand): transcriptional regulator. predicted role: other
- BAU98051.1 (267 aa, - strand): transcriptional regulator. predicted role: regulatory

References: PMID 27158812

This cluster makes JBIR-76, JBIR-77 (MIBiG BGC0001386).

Compounds
- JBIR-76: C15H14O7, 306.0740 Da; SMILES COC1C2=COC(CO)=C2C(=O)C2=C(O)C(OC)=C(O)C=C12; bioactivity: cytotoxic
- JBIR-77: C15H14O6, 290.0790 Da; SMILES [H]CC1=C2C(=CO1)C(OC)C1=CC(O)=C(OC)C(O)=C1C2=O; bioactivity: cytotoxic